Regulon: SO4705 regulon
Organism: Shewanella sediminis HAW-EB3
Source: RegPrecise 3
Regulator type: Transcription factor
Regulation mode: repressor
Size: 2 genes in 2 operons
Method: comparative genomics reconstruction; positions are relative to the first gene's start codon
Regulator family: XRE
Regulator locus tag: Ssed_1608
Regulog: SO4705 - Shewanellaceae

Regulated operons:
Operon SO4705
  Site: TTGTAGTCTAGCGAATTTTTTACTACAA at -65 (score 7.1)
  SO4705 (Ssed_1608): transcriptional regulator, XRE family
Operon SO4706
  Site: TTGTAGTAAAAAATTCGCTAGACTACAA at -170 (score 7.1)
  SO4706 (Ssed_1609): Malate synthase-related protein
